YHL017W (SGD:S000001009)
GO-CAM causal activity model. Organism: Saccharomyces cerevisiae S288C.

Annotated activities:
- YHL017W has no recorded biological process [no data found: GO_REF:0000015]
- YHL017W has no recorded molecular function [no data found: GO_REF:0000015]
Other statements:
- YHL017W (located in clathrin-coated vesicle) [high throughput direct assay: PMID 14562095]